odad1 (ZFIN:ZDB-GENE-041114-110)
GO-CAM causal activity model. Organism: Danio rerio.

Annotated activities:
- odad1 has no recorded molecular function [no data found: GO_REF:0000015]
Other statements:
- odad1 (located in axoneme) [direct assay: PMID 24067530]